Relations of Homo sapiens ANKAR in Comparative Toxicogenomics Database, through Pathway Commons
This database curates links between chemicals and genes. Its gene-to-gene pairs are inferred by rule, often only because both genes are linked to the same chemical, so the cited papers may not show a direct effect.

ANKAR has its expression controlled by OSGEPL1-AS1 [PMID 33656867].
ANKAR is affected by acrylamide [PMID 32763439]; aflatoxin B1 [PMID 30157460]; benzo[a]pyrene [PMID 27901495, 30157460]; butanal [PMID 26079696]; cadmium atom [PMID 35301059]; cisplatin [PMID 27392435]; melphalan [PMID 22363485]; paracetamol [PMID 26690555]; perfluorohexanesulfonic acid [PMID 25812627]; perfluorononanoic acid [PMID 25812627]; perfluorooctane-1-sulfonic acid [PMID 25812627]; perfluorooctanoic acid [PMID 25812627]; sunitinib [PMID 31533062].